Pathway figure: Biosynthetic pathway of Polygonatum odoratum polysaccharides
Paper: Integration of metabolomics and proteomics reveals the mechanisms of seasonal accumulation and key regulatory networks of polysaccharides in Polygonatum odoratum. Yifan Zhu, et al. BMC Plant Biol. 2026;26(NA). PMC13237921, F6

Caption: Biosynthetic pathway of Polygonatum odoratum polysaccharides. The average expression is displayed in the heatmap, with solid lines representing single-step reactions and dashed lines indicating multistep reactions. treP, alpha-alpha-trehalose phosphorylase; otsB, trehalose 6-phosphate phosphatase; TPS, trehalose 6-phosphate synthase/phosphatase; pgmB, beta-phosphoglucomutase; pgm, phosphoglucomutase; glgC, glucose-1-phosphate adenylyltransferase; glgA, starch synthase; GBE1, 1,4-alpha-glucan branching enzyme; AMY, alpha-amylase, alpha-glucosidase; malQ, 4-alpha-glucanotransferase; HK, hexokinase; INV, beta-fructofuranosidase; SUS, sucrose synthase; UGDH, UDPglucose 6-dehydrogenase; UXS1, UDP-glucuronate decarboxylase; AXS, UDP-apiose/xylose synthase; E2.4.2.24, 1,4-beta-D-xylan synthase; galE, UDP-glucose 4-epimerase; GAUT, alpha-1,4-galacturonosyltransferase; USP, UDP-sugar pyrophosphorylase; GPI, glucose-6-phosphate isomerase; glmS, glutamine-fructose-6-phosphate transaminase; glmM, phosphoglucosamine mutase; glmU, bifunctional UDP-N-acetylglucosamine pyrophosphorylase / glucosamine-1-phosphate N-acetyltransferase; UAP1, UDP-N-acetylglucosamine/UDP-N-acetylgalactosamine diphosphorylase; CHS1, chitin synthase
